Pathway figure: Inhibition of NFKB Pathway and Modulation of MAPK Signaling Pathways in Glioblastoma and Implications for Lovastatin and Tumor Necrosis Factor-Related Apoptosis Inducing Ligand (TRAIL) Combination Therapy
Paper: Inhibition of NF-κB Pathway and Modulation of MAPK Signaling Pathways in Glioblastoma and Implications for Lovastatin and Tumor Necrosis Factor-Related Apoptosis Inducing Ligand (TRAIL) Combination Therapy. Pi Chu Liu, et al. PLoS One. 2017;12(1):e0171157. PMC5279772, F6
Text mining of the figure suggests these Homo sapiens genes: FADD, RELA, IK

Caption: . Schematic representation of the mechanism of TRAIL-induced apoptosis sensitized by lovastatin in human glioblastoma cells.
